Glycolysis in Acaryochloris marina (strain MBIC 11017)

Class: Carbohydrate degradation

Sub-pathway: D-glyceraldehyde 3-phosphate and glycerone phosphate from D-glucose
Step 2 of 4: Glucose-6-phosphate isomerase, gene pgi (AM1_4272), UniProt B0CCT9, EC 5.3.1.9
  alpha-D-glucose 6-phosphate = beta-D-fructose 6-phosphate [RHEA:11816]
  Location: Cytoplasm
  Evidence for the pathway: by sequence model

Sub-pathway: D-glyceraldehyde 3-phosphate from glycerone phosphate
Step 1 of 1: Triosephosphate isomerase, gene tpiA (AM1_4389), UniProt B0CEX1, EC 5.3.1.1
  D-glyceraldehyde 3-phosphate = dihydroxyacetone phosphate [RHEA:18585]
  Location: Cytoplasm
  Evidence for the pathway: by sequence model

Sub-pathway: pyruvate from D-glyceraldehyde 3-phosphate
Step 2 of 5: Phosphoglycerate kinase, gene pgk (AM1_0637), UniProt B0CD95, EC 2.7.2.3
  (2R)-3-phosphoglycerate + ATP = (2R)-3-phospho-glyceroyl phosphate + ADP [RHEA:14801]
  Location: Cytoplasm
  Evidence for the pathway: by sequence model
Step 3 of 5: 2,3-bisphosphoglycerate-independent phosphoglycerate mutase, gene gpmI (AM1_1643), UniProt B0CA77, EC 5.4.2.12
  (2R)-2-phosphoglycerate = (2R)-3-phosphoglycerate [RHEA:15901]
  Cofactors: Mn(2+)
  Evidence for the pathway: by sequence model
Step 4 of 5: Enolase, gene eno (AM1_3978), UniProt B0C9F0, EC 4.2.1.11
  (2R)-2-phosphoglycerate = phosphoenolpyruvate + H2O [RHEA:10164]
  Cofactors: Mg(2+)
  Location: Cytoplasm. Secreted. Cell surface
  Evidence for the pathway: by sequence model
